putrescine biosynthesis I

Organism: Arabidopsis thaliana
Source: AraCyc PMN 17

Reactions in order:
1. L-arginine + H+ => agmatine + CO2 (EC 4.1.1.19; ARGDECARBOX-RXN)
   enzyme: arginine decarboxylase, encoded by ADC2 (AT4G34710), AT2G16500
2. agmatine + H2O => putrescine + urea (EC 3.5.3.11; AGMATIN-RXN)
   enzyme: agmatinase, encoded by ARGAH2 (AT4G08870); located in chloroplast; evidence: PMID 28716421. Note: Arabidopsis genome has two copies of arginase, ARGAH1 and ARGAH2. Co-transformation of ARGAH1 or ARGAH2 with the Arabidopsis arginine decarboxylase ACD2 was able to complement a yeast putrescine mutant. Further more, agmatinase activity at low substrate concentration was detected in ARGAH2 in an in vitro enzyme assay. Both ARGAH2 and ACD2 were shown to locate in the chloroplast. The two genes were co-expressed under stress conditions such as drought, oxidative stress, wounding, and methyl jasmonate treatments.
   enzyme: Arginase 1, mitochondrial, encoded by ARGAH1 (AT4G08900); evidence: PMID 7770544. Note: A Arabidopsis thaliana cDNA clone was recovered by complementation of an arginase deficient yeast mutant. The isolates of the complemented mutant produced urea in the presence of L-arginine, indicating that the ariginase was present. This enzyme catalyzes the conversion of arginine to ornithine and it occurs as a single copy in the Arabidopsis thaliana genome [PMID 7770544].

Genes (4): ADC2, ADC1, ARGAH2, ARGAH1

Identifier: PWY-40
Pathway class: Putrescine Biosynthesis
Part of: superpathway of putrescine biosynthesis
Linked pathways: putrescine -> spermidine biosynthesis I
References: PMID 28716421

Summary:
Putrescine can be produced by sequential activities of two enzymes, arginine decarboxylase and agmatinase. Until recently there was no evidence for the presence of this route in plants. There was no characterized agmatinase from plant genomes. Plant arginase, however, are phylogenetically more related to bacterial agmatinase. The Arabidopsis genome has two copies of arginase, ARGAH1 and ARGAH2. Co-transformation of ARGAH1 or ARGAH2 with the Arabidopsis arginine decarboxylase ACD2 was able to complement a yeast putrescine mutant. Further more, agmatinase activity at low substrate concentration was detected in ARGAH2 in an in vitro enzyme assay. Both ARGAH2 and ACD2 were shown to locate in the chloroplast. The two genes were co-expressed under stress conditions such as drought, oxidative stress, wounding, and methyl jasmonate treatments. All together the evidence suggests the presence of this putrescine biosynthesis route in Arabidopsis chloroplasts[PMID 28716421].
